trans-1,2-Dichloroethene + 2 H+ <=> Vinyl chloride + Hydrochloric acid
KEGG reaction R05502

Equation:
trans-1,2-Dichloroethene + 2 H+ <=> Vinyl chloride + Hydrochloric acid

Compounds:
- H+ (C00080, H)
- Hydrochloric acid (C01327, HCl)
- trans-1,2-Dichloroethene (C06791, C2H2Cl2)
- Vinyl chloride (C06793, C2H3Cl)

Substrate-product pairs:
- trans-1,2-Dichloroethene / Vinyl chloride (RC01399)

Pathways:
- Chloroalkane and chloroalkene degradation (map00625)
- Metabolic pathways (map01100)
- Microbial metabolism in diverse environments (map01120)

Enzymes:
- (EC 1.97.1.-)

Comment:
- dichloroethene reductive dehalogenase
